Synthesis and fate of piRNA precursor transcripts in Drosophila ovarian somatic cells versus germinal cells
Distinct features of the piRNA pathway in somatic and germ cells: from piRNA cluster transcription to piRNA processing and amplification. Emmanuelle Théron, et al. Mob DNA. 2014;5:28. PMC4269861, F1

Synthesis and fate of piRNA precursor transcripts in Drosophila ovarian somatic cells versus germinal cells. In somatic follicle cells (left) most piRNA clusters are uni-strand. The flam locus (red square) spans over approximately 200 kb and is located at the pericentromeric region of the X-chromosome, downstream of the DIP1 gene. flam transcription is initiated from an RNA polymerase II promoter containing a transcription start site (TSS) at position X:21,502,918. The transcription factor Cubitus interruptus (Ci) activates the transcription. Capped (blue circle) and polyadenylated flam transcripts, undergo differential alternative splicing to generate diverse RNA precursors that all share the first exon at their 5′ end. flam piRNA precursors, together with transcripts coming from other somatic piRNA clusters (dark green square), are addressed to a single nuclear structure designated Dot COM (blue shadow) in ovarian follicle cells. Dot COM is localized at the nuclear membrane and faces a cytoplasmic Yb body where piRNA precursors are proposed to be transferred and processed. In germinal cells (right) most piRNA clusters are dual-strand, such as the 42AB locus (red square) located on chromosome 2R. Dual-strand cluster expression depends on Rhi, Del and Cuff, which repress RNA polymerase II termination leading to a presumed read-through transcription of piRNA clusters initiated at neighboring genes. Cuff is also thought to compete with the cap binding complex (CBC) to bind uncapped nascent RNAs, to prevent RNA capping and splicing. UAP56 binds dual-strand-cluster transcripts and escorts them to the nuclear periphery where cytoplasmic Vasa may transfer them to cytoplasmic nuage where germinal piRNAs are processed.

Text mining of the figure suggests these Drosophila melanogaster genes: Pa, del, cuff, DIP1, PolI, rhi, COM
